Targets of DOT6
Saccharomyces cerevisiae S288C, Saccharomyces Genome Database

Regulator gene: YER088C, Dot6p

Targets (11):
- BSC1 (YDL037C), Bsc1p: microarray RNA expression level
- GCV1 (YDR019C), glycine decarboxylase subunit T: microarray RNA expression level
- SPC110 (YDR356W), Spc110p: microarray RNA expression level
- SMB1 (YER029C), mRNA splicing protein SMB1: microarray RNA expression level
- CSS1 (YIL169C), Css1p: microarray RNA expression level
- YLR162W, uncharacterized protein: microarray RNA expression level
- RRT15 (YLR162W-A), Rrt15p: microarray RNA expression level
- PML39 (YML107C), Pml39p: microarray RNA expression level
- YMR085W, uncharacterized protein: microarray RNA expression level
- CBK1 (YNL161W), serine/threonine protein kinase CBK1: microarray RNA expression level
- HPF1 (YOL155C), mannoprotein: microarray RNA expression level
